Bis(4'-chlorophenyl)methane <=> 4-Chlorophenylacetate
KEGG reaction R05473

Equation:
Bis(4'-chlorophenyl)methane <=> 4-Chlorophenylacetate

Compounds:
* 4-Chlorophenylacetate (C03077, C8H7ClO2)
* Bis(4'-chlorophenyl)methane (C06641, C13H10Cl2)

Substrate-product pairs:
* 4-Chlorophenylacetate / Bis(4'-chlorophenyl)methane (RC02902)

Comment:
* multi-step steps reacion
